# Mannoprotein
KEGG glycan G00576
Also called: (GlcNAc)2 (Man)7

Properties
  Mass: 1559.4
  Composition: (GlcNAc)2 (Man)7
